Ectoine biosynthesis in Hyphomonas neptunium (strain ATCC 15444)

Class: Amine and polyamine biosynthesis

Sub-pathway: L-ectoine from L-aspartate 4-semialdehyde
Step 3 of 3: L-ectoine synthase, gene ectC (HNE_1641), UniProt Q0C1P4, EC 4.2.1.108
  (2S)-4-acetamido-2-aminobutanoate = L-ectoine + H2O [RHEA:17281]
  Function: Catalyzes the circularization of gamma-N-acetyl-alpha,gamma-diaminobutyric acid (ADABA) to ectoine (1,4,5,6-tetrahydro-2-methyl-4-pyrimidine carboxylic acid), which is an excellent osmoprotectant.
  Evidence for the pathway: by sequence model
